2-Phospho-D-glycerate + ATP <=> 2,3-Bisphospho-D-glycerate + ADP
KEGG reaction R02664

Equation
2-Phospho-D-glycerate + ATP <=> 2,3-Bisphospho-D-glycerate + ADP

Compounds
ATP (C00002, C10H16N5O13P3)
ADP (C00008, C10H15N5O10P2)
2-Phospho-D-glycerate (C00631, C3H7O7P)
2,3-Bisphospho-D-glycerate (C01159, C3H8O10P2)

Substrate-product pairs
ATP / ADP (RC00002)
2-Phospho-D-glycerate / 2,3-Bisphospho-D-glycerate (RC00017)

Enzymes
2-phosphoglycerate kinase (EC 2.7.2.16)

Orthologs
2-phosphoglycerate kinase (K05715)

Comment
2-phosphoglycerate kinase

Cross-references
RHEA: 42411
